putrescine biosynthesis II (MetaCyc pathway)

3 reactions in ModelSEED biochemistry, ordered through shared intermediates.

1. L-Arginine + H+ => CO2 + Agmatine
  L-arginine carboxy-lyase (agmatine-forming), rxn00405; EC 4.1.1.19
2. H2O + Agmatine => NH3 + N-Carbamoylputrescine
  Agmatine iminohydrolase, rxn01029; EC 3.5.3.12
3. H2O + 2 H+ + N-Carbamoylputrescine => CO2 + NH3 + Putrescine
  N-Carbamoylputrescine amidohydrolase, rxn00853; EC 3.5.1.53

Classes: Putrescine Biosynthesis; L-arginine Degradation; Amine and Polyamine Biosynthesis; Proteinogenic Amino Acid Degradation; Amino Acid Degradation; Degradation/Utilization/Assimilation

Contained in: superpathway of polyamine biosynthesis II

Contains: arginine dependent acid resistance